MNXR134446: reaction in the MetaNetX namespace

Reaction: 4-Carboxy-2-hydroxymuconate semialdehyde + H2O = formate + 4-Carboxy-2-oxo-4-pentanoate
Not balanced or not checked.
Compounds:
- 4-Carboxy-2-hydroxymuconate semialdehyde (MNXM1368705; seedM:cpd02734), C7H4O6, charge -2, SMILES O=CCC(=CC(=O)C(=O)[O-])C(=O)[O-]
- H2O (WATER; mnx:WATER), H2O, charge 0, SMILES [H]O[H]
- formate (MNXM39; chebi:15740), CHO2, charge -1, SMILES [H]C(=O)[O-]
- 4-Carboxy-2-oxo-4-pentanoate (MNXM8074; seedM:cpd03482)
EC numbers: 3.7.1.-

The same reaction in each source database:
- ModelSEED rxn03096: H2O + 4-Carboxy-2-hydroxymuconate semialdehyde = Formate + H+ + 4-Carboxy-2-oxo-4-pentanoate
